Pathway: AMP biosynthesis via de novo pathway
Organism: Psychromonas ingrahamii (strain DSM 17664 / CCUG 51855 / 37)

Class: Purine metabolism

Sub-pathway: AMP from IMP
Step 1 of 2: Adenylosuccinate synthetase, gene purA (Ping_3234), UniProt A1SZK6, EC 6.3.4.4
  IMP + L-aspartate + GTP = N(6)-(1,2-dicarboxyethyl)-AMP + GDP + phosphate + 2 H(+) [RHEA:15753]
  Cofactors: Mg(2+)
  Location: Cytoplasm
  Evidence for the pathway: by sequence model
